Participants:
- (S)-epichlorohydrin: CHEBI:37145; formula C3H5ClO, charge 0; SMILES ClC[C@@H]1CO1
- H2O [water]: CHEBI:15377; formula H2O, charge 0; SMILES O
- (S)-3-chloro-1,2-propanediol [(2S)-3-chloro-1,2-propanediol]: CHEBI:231711; formula C3H7ClO2, charge 0; SMILES OC[C@H](O)CCl
Reaction SMILES (left to right): [H][C@@]1(CCl)CO1.[H]O[H]>>[H][C@](O)(CO)CCl
Status: approved, chemically balanced.

Enzymes curated in Swiss-Prot (1 proteins, 1 organisms):
- Bosea sp. (strain PAMC 26642): AXW83_17570, Epoxide hydrolase (A0A126P745; experimental; PMID:38423431)

Literature: PMID:38423431

These participants make up RHEA:80779: (S)-epichlorohydrin + H2O = (S)-3-chloro-1,2-propanediol
Gene Ontology function: GO:0004301 epoxide hydrolase activity
Specific form of: an epoxide + H2O = an ethanediol (RHEA:19037)
